Proposed bi-phasic model for the role of Egr-1 in activation of DCs and down-modulation of DC maturation upon challenge with T
Sustained Egr-1 Response via p38 MAP Kinase Signaling Modulates Early Immune Responses of Dendritic Cells Parasitized by Toxoplasma gondii. Arne L. ten Hoeve, et al. Front Cell Infect Microbiol. 2019;9:349. PMC6797980, F9

Proposed bi-phasic model for the role of Egr-1 in activation of DCs and down-modulation of DC maturation upon challenge with T. gondii. (A) Immediate-early phase. Similar to LPS, parasite antigens contained in lysate, or heat-inactivated parasites activate TLRs that signal through the adaptor MyD88 and the ERK1/2 MAPK signaling pathway to induce rapid Egr-1 expression. MyD88-deficient DCs exhibit a strongly delayed Egr-1 response and MEK1/2 inhibition abolishes Egr-1 activation, with a minor contribution of the p38 MAPK pathway. Rapid high Egr-1 expression is consistent with cell activation and migration. The migratory responses of T. gondii-challenged DCs are abolished by inhibition of ERK1/2 signaling. (B) Extended phase. In actively invaded DCs, intracellular T. gondii tachyzoites replicate in a parasitophorous vacuole (PV) and secrete in the host DC cytosol the p38-interacting protein GRA24, leading to p38 phosphorylation. Pharmacological inhibition of p38 phosphorylation or challenge with GRA24-deficient T. gondii abolish a sustained Egr-1 response. Sustained Egr-1 expression leads to a down-modulation of DC maturation. In Egr-1-silenced DCs maturation is elevated upon LPS or T. gondii challenge. For (A,B), vivid colored items indicate the predominantly active signaling pathway and gray-colored items indicate the less active signaling pathway.

Text mining of the figure suggests these Homo sapiens genes: TLR1, TLR2, TLR3, TLR4, TLR5, TLR6, TLR7, TLR8, TLR9, TLR10, CRK, MAPK14, MAPK1, AIMP2, GRAP2, AHSA1, POLDIP2, MAPK11, MAPK12, MAPK13, MAPK3, EGR1, MYD88, MAP2K3, MAP2K6, MAP2K1
